L-kynurenine + pyruvate = kynurenate + L-alanine + H2O
Rhea reaction RHEA:65916

Left side:
- L-kynurenine [L-kynurenine zwitterion]: CHEBI:57959; formula C10H12N2O3, charge 0; SMILES Nc1ccccc1C(=O)C[C@H]([NH3+])C(=O)[O-]
- pyruvate: CHEBI:15361; formula C3H3O3, charge -1; SMILES CC(=O)C(=O)[O-]
Right side:
- kynurenate: CHEBI:58454; formula C10H6NO3, charge -1; SMILES O=C([O-])c1cc(O)c2ccccc2n1
- L-alanine [L-alanine zwitterion]: CHEBI:57972; formula C3H7NO2, charge 0; SMILES C[C@H]([NH3+])C(=O)[O-]
- H2O [water]: CHEBI:15377; formula H2O, charge 0; SMILES O
Reaction SMILES (left to right): NC1=CC=CC=C1C(=O)C[C@H]([NH3+])C(=O)[O-].CC(=O)C(=O)[O-]>>O=C([O-])C1=NC2=C(C=CC=C2)C(O)=C1.C[C@H]([NH3+])C(=O)[O-].[H]O[H]
Status: approved, chemically balanced.
Comment: Mutli-step reaction: RHEA:65920 + RHEA:42452

Enzymes curated in Swiss-Prot (2 proteins, 1 organisms):
- Aedes aegypti (Yellowfever mosquito) (Culex aegypti): HKT, 3-hydroxykynurenine transaminase (Q0IG34; experimental; PMID:11880382, PMID:12220660); KAT, Kynurenine aminotransferase (Q17CS8; experimental; PMID:12110301, PMID:15556614)

Literature: PMID:11880382, PMID:16262702, PMID:15556614
